A lipid-related gene of Caenorhabditis elegans (LIPID MAPS Proteome Database).

Reactome pathways: ABC-family proteins mediated transport; Arachidonic acid metabolism; Cobalamin (Cbl, vitamin B12) transport and metabolism; Defective AMN causes hereditary megaloblastic anemia 1; Defective BTD causes biotidinase deficiency; Defective CD320 causes methylmalonic aciduria; Defective CUBN causes hereditary megaloblastic anemia 1; Defective GIF causes intrinsic factor deficiency; Defective HLCS causes multiple carboxylase deficiency; Defective LMBRD1 causes methylmalonic aciduria and homocystinuria type cblF; Defective MMAA causes methylmalonic aciduria type cblA; Defective MMAB causes methylmalonic aciduria type cblB; Defective MMACHC causes methylmalonic aciduria and homocystinuria type cblC; Defective MMADHC causes methylmalonic aciduria and homocystinuria type cblD; Defective MTR causes methylmalonic aciduria and homocystinuria type cblG; Defective MTRR causes methylmalonic aciduria and homocystinuria type cblE; Defective MUT causes methylmalonic aciduria mut type; Defective TCN2 causes hereditary megaloblastic anemia; Defects in biotin (Btn) metabolism; Defects in cobalamin (B12) metabolism; Defects in vitamin and cofactor metabolism; Disease; Metabolism; Metabolism of lipids and lipoproteins; Metabolism of vitamins and cofactors; Metabolism of water-soluble vitamins and cofactors; Synthesis of Leukotrienes (LT) and Eoxins (EX); Transmembrane transport of small molecules
GO function: ATP binding (IEA); ATPase activity, coupled to transmembrane movement of substances (IEA)
GO component: integral component of membrane (IEA)
Domains: AAA+ ATPase domain; ABC transporter type 1, transmembrane domain; ABC transporter, conserved site; ABC_transporter-like; ABC_transptr_TM_dom; P-loop containing nucleoside triphosphate hydrolase

Together, these records describe mrp-3, Protein MRP-3 (Caenorhabditis elegans).